MNXR134421: (R)-4'-Phosphopantothenate:L-cysteine ligase

Reaction: CMP (MNXM1103302) + diphosphate (MNXM11) + N-[(R)-4-phosphopantothenoyl]-L-cysteine (MNXM730898) = CTP (MNXM1103718) + (R)-4'-phosphopantetheine (MNXM373) + L-cysteine (MNXM738068)
Not balanced or not checked.
Compounds:
- CMP (MNXM1103302; chebi:60377), C9H12N3O8P, charge -2, SMILES NC1=NC(=O)N([C@@H]2O[C@H](COP(=O)([O-])[O-])[C@@H](O)[C@H]2O)C=C1
- diphosphate (MNXM11; chebi:33019), HO7P2, charge -3, SMILES [H]OP(=O)([O-])OP(=O)([O-])[O-]
- N-[(R)-4-phosphopantothenoyl]-L-cysteine (MNXM730898; chebi:59458), C12H20N2O9PS, charge -3, SMILES CC(C)(COP(=O)([O-])[O-])[C@@H](O)C(=O)NCCC(=O)N[C@@H](CS)C(=O)[O-]
- CTP (MNXM1103718; chebi:37563), C9H12N3O14P3, charge -4, SMILES NC1=NC(=O)N([C@@H]2O[C@H](COP(=O)([O-])OP(=O)([O-])OP(=O)([O-])[O-])[C@@H](O)[C@H]2O)C=C1
- (R)-4'-phosphopantetheine (MNXM373; chebi:61723), C11H21N2O7PS, charge -2, SMILES CC(C)(COP(=O)([O-])[O-])[C@@H](O)C(=O)NCCC(=O)NCCS
- L-cysteine (MNXM738068; chebi:35235), C3H7NO2S, charge 0, SMILES [NH3+][C@@H](CS)C(=O)[O-]
EC numbers: 6.3.2.5 (phosphopantothenate--cysteine ligase (CTP))

The same reaction in each source database:
- ModelSEED rxn02954 ((R)-4'-Phosphopantothenate:L-cysteine ligase; PPNCL2; phosphopantothenate--cysteine ligase; phosphopantothenate-cysteine ligase; phosphopantothenate-cysteineligase): CTP + L-Cysteine + Phosphopantetheine = PPi + CMP + (R)-4'-Phosphopantothenoyl-L-cysteine
